# APPBP1-UBA3 complex

Organism: Homo sapiens

## Subunits
NEDD8-activating enzyme E1 regulatory subunit (NAE1, UniProt Q13564). Regulatory subunit of the dimeric UBA3-NAE1 E1 enzyme. E1 activates NEDD8 by first adenylating its C-terminal glycine residue with ATP, thereafter linking this residue to the side chain of the catalytic cysteine, yielding a NEDD8-UBA3 thioester and free AMP. E1 finally transfers NEDD8 to the catalytic cysteine of UBE2M. Necessary for cell cycle progression through the S-M checkpoint. Overexpression of NAE1 causes apoptosis through deregulation of NEDD8 conjugation.
NEDD8-activating enzyme E1 catalytic subunit (UBA3, UniProt Q8TBC4), EC 6.3.2.-. Catalytic subunit of the dimeric UBA3-NAE1 E1 enzyme. E1 activates NEDD8 by first adenylating its C-terminal glycine residue with ATP, thereafter linking this residue to the side chain of the catalytic cysteine, yielding a NEDD8-UBA3 thioester and free AMP. E1 finally transfers NEDD8 to the catalytic cysteine of UBE2M. Down-regulates steroid receptor activity. Necessary for cell cycle progression.